Schematic overview of CD147 associated partner, molecular pathway and microenvironment interaction involved in cancer progression
CD147 Is a Promising Target of Tumor Progression and a Prognostic Biomarker. Alexandra Landras, et al. Cancers (Basel). 2019 Nov;11(11):1803. PMC6896083, Figure 2

Text mining of the figure suggests these Homo sapiens genes: SRC, STAT3, ADAM12
